MNXR158115: reaction in the MetaNetX namespace

Reaction: (9Z)-hexadecenoate (MNXM1107900) + sn-glycerol 3-phosphate (MNXM66) = 1-hexadecanoyl-sn-glycero-3-phosphate (MNXM732965) + H2O (WATER)
Not balanced or not checked.
Compounds:
- (9Z)-hexadecenoate (MNXM1107900; chebi:32372), C16H29O2, charge -1, SMILES CCCCCC/C=C\CCCCCCCC(=O)[O-]
- sn-glycerol 3-phosphate (MNXM66; chebi:57597), C3H7O6P, charge -2, SMILES O=P([O-])([O-])OC[C@H](O)CO
- 1-hexadecanoyl-sn-glycero-3-phosphate (MNXM732965; chebi:57518), C19H37O7P, charge -2, SMILES CCCCCCCCCCCCCCCC(=O)OC[C@@H](O)COP(=O)([O-])[O-]
- H2O (WATER; mnx:WATER), H2O, charge 0, SMILES [H]O[H]

The same reaction in each source database:
- BiGG HDECH: Glycerol 3-phosphate + 3 H+ + Hexadecenoate (n-C16:1) = 1-hexadecanoyl-sn-glycerol 3-phosphate + H2O H2O
